Organism: Morganella morganii (Proteus morganii)

Sub-pathway: CO(2) and NH(3) from urea (urease route)
Step 1 of 1: Urease subunit gamma, gene ureA, UniProt P17339, EC 3.5.1.5
  urea + 2 H2O + H(+) = hydrogencarbonate + 2 NH4(+) [RHEA:20557]
  Location: Cytoplasm
Step 1 of 1: Urease subunit beta, gene ureB, UniProt P17338, EC 3.5.1.5
  urea + 2 H2O + H(+) = hydrogencarbonate + 2 NH4(+) [RHEA:20557]
  Location: Cytoplasm
Step 1 of 1: Urease subunit alpha, gene ureC, UniProt P17337, EC 3.5.1.5
  urea + 2 H2O + H(+) = hydrogencarbonate + 2 NH4(+) [RHEA:20557]
  Cofactors: Ni cation
  Location: Cytoplasm

Pathway: urea degradation (nitrogen metabolism) in Morganella morganii (Proteus morganii).
